MNXR116938: RXN-11434.c

Reaction: (Z)-1-(L-cysteinylglycin-S-yl)-N-hydroxy-omega-(methylsulfanyl)octan-1-imine (MNXM10455) + L-glutamate (MNXM741173) = (Z)-1-(glutathion-S-yl)-N-hydroxy-omega-(methylsulfanyl)octan-1-imine (MNXM10456) + H2O (WATER)
Mass and charge balanced.
EC numbers: 3.4.19.16 (glucosinolate gamma-glutamyl hydrolase)

The same reaction in each source database:
- MetaCyc RXN-11434: (Z)-1-(glutathion-S-yl)-N-hydroxy-omega-(methylsulfanyl)octan-1-imine + H2O => (Z)-1-(L-cysteinylglycin-S-yl)-N-hydroxy-omega-(methylsulfanyl)octan-1-imine + L-glutamate
- ModelSEED rxn21823 (RXN-11434.c): H2O + 8-methylthiooctylhydroximoyl-glutathione = L-Glutamate + 8-methylthiooctylhydroximoyl-cysteinylglycine
